infigratinib
organism not stated, Comparative Toxicogenomics Database, MeSH C568950

Infigratinib results in decreased activity of protein:
- FGFR1, FGFR2, FGFR3, FGFR4 (PMID 21936542)

Infigratinib results in decreased activity of protein mutant form:
- FGFR3 (PMID 21936542)
